Reaction: H2O + Lactitol <-> beta-D-Galactose + D-Sorbitol (SABIO-RK)
MetaNetX Reaction: MNXR172750

Trichoderma reesei: beta-galactosidase (EC 3.2.1.23), bga1 (Q70SY0). Source: Characterization of the bga1-encoded glycoside hydrolase family 35 beta-galactosidase of Hypocrea jecorina with galacto-beta-D-galactanase activity (PMID 17381511).
  - Lactitol + H2O => D-Sorbitol + beta-D-Galactose; rate law Michaelis-Menten; recombinant; pH 5, 30 °C; kcat/Km(Lactitol) 0.018 ± 0.002 l g^-1 s^-1, kcat 0.13 ± 0.01 s^-1, concentration(unknown compound) 0.001 mg/ml, Vmax 1.04e-06 ± 5e-08 mol s^-1 g^-1, Km(Lactitol) 0.01977 ± 0.002 M